ATP2A1: pathway-derived functional interactions
Reactome functional interaction network. Organism: Homo sapiens.

- ATP2A1 acts on [activation] NOTCH1.
- ATP2A1 acts on and is inhibited (-) by [activation, inhibition] SEL1L.
- ATP2A1 is acted on by [activation] CAMK2A, CAMK2B, CAMK2D, CAMK2G, SRI.
- ATP2A1 is functionally linked, without direction, to [activation, inhibition] PLN.
- ATP2A1 is functionally linked, without direction, to [same reaction] CALM3, RAB6A.
- ATP2A1 is inhibited by (-) [inhibition] SLN.